Target: CSGALNACT2
Organism: Homo sapiens
Identifier: Q8N6G5
Protein name: Chondroitin sulfate N-acetylgalactosaminyltransferase 2

Regulation collected from pathway and interaction resources:
- AR (Androgen receptor) regulates transcription of CSGALNACT2 [HTRIdb; PMID 20610535]
- FOXP3 (Forkhead box protein P3) regulates transcription of CSGALNACT2 [HTRIdb; PMID 20554955]
- Binding partners, no direction known: SYNE4 [HINT, IntAct; PMID 26871637, 33961781, 25416956]

Intercellular roles and location: intracellular, transmembrane, transmembrane predicted